RHEA:84311: 3-oxo-(7Z,10Z,13Z,16Z,19Z)-docosapentaenoyl-CoA + CoA = (5Z,8Z,11Z,14Z,17Z)-eicosapentaenoyl-CoA + acetyl-CoA

Participants:
- 3-oxo-(7Z,10Z,13Z,16Z,19Z)-docosapentaenoyl-CoA [(7Z,10Z,13Z,16Z,19Z)-3-oxodocosapentaenoyl-CoA(4−)]: CHEBI:73863; formula C43H62N7O18P3S, charge -4; SMILES CC/C=C\C/C=C\C/C=C\C/C=C\C/C=C\CCCC(=O)CC(=O)SCCNC(=O)CCNC(=O)[C@H](O)C(C)(C)COP(=O)([O-])OP(=O)([O-])OC[C@H]1O[C@@H](n2cnc3c(N)ncnc32)[C@H](O)[C@@H]1OP(=O)([O-])[O-]
- CoA [coenzyme A(4−)]: CHEBI:57287; formula C21H32N7O16P3S, charge -4; SMILES CC(C)(COP(=O)([O-])OP(=O)([O-])OC[C@H]1O[C@@H](n2cnc3c(N)ncnc32)[C@H](O)[C@@H]1OP(=O)([O-])[O-])[C@@H](O)C(=O)NCCC(=O)NCCS
- (5Z,8Z,11Z,14Z,17Z)-eicosapentaenoyl-CoA [(5Z,8Z,11Z,14Z,17Z)-icosapentaenoyl-CoA(4−)]: CHEBI:73862; formula C41H60N7O17P3S, charge -4; SMILES CC/C=C\C/C=C\C/C=C\C/C=C\C/C=C\CCCC(=O)SCCNC(=O)CCNC(=O)[C@H](O)C(C)(C)COP(=O)([O-])OP(=O)([O-])OC[C@H]1O[C@@H](n2cnc3c(N)ncnc32)[C@H](O)[C@@H]1OP(=O)([O-])[O-]
- acetyl-CoA [acetyl-CoA(4−)]: CHEBI:57288; formula C23H34N7O17P3S, charge -4; SMILES CC(=O)SCCNC(=O)CCNC(=O)[C@H](O)C(C)(C)COP(=O)([O-])OP(=O)([O-])OC[C@H]1O[C@@H](n2cnc3c(N)ncnc32)[C@H](O)[C@@H]1OP(=O)([O-])[O-]
Reaction SMILES (left to right): CC/C=C\C/C=C\C/C=C\C/C=C\C/C=C\CCCC(=O)CC(=O)SCCNC(=O)CCNC(=O)[C@H](O)C(C)(C)COP(=O)([O-])OP(=O)([O-])OC[C@H]1O[C@@H](N2C=NC3=C2N=CN=C3N)[C@H](O)[C@@H]1OP(=O)([O-])[O-].CC(C)(COP(=O)([O-])OP(=O)([O-])OC[C@H]1O[C@@H](N2C=NC3=C2N=CN=C3N)[C@H](O)[C@@H]1OP(=O)([O-])[O-])[C@@H](O)C(=O)NCCC(=O)NCCS>>CC/C=C\C/C=C\C/C=C\C/C=C\C/C=C\CCCC(=O)SCCNC(=O)CCNC(=O)[C@H](O)C(C)(C)COP(=O)([O-])OP(=O)([O-])OC[C@H]1O[C@@H](N2C=NC3=C2N=CN=C3N)[C@H](O)[C@@H]1OP(=O)([O-])[O-].CC(=O)SCCNC(=O)CCNC(=O)[C@H](O)C(C)(C)COP(=O)([O-])OP(=O)([O-])OC[C@H]1O[C@@H](N2C=NC3=C2N=CN=C3N)[C@H](O)[C@@H]1OP(=O)([O-])[O-]
Status: preliminary, chemically balanced.
Comment: Inferred from experimental evidence in parent RHEA:78899.
Specific form of: a long-chain fatty acyl-CoA + acetyl-CoA = a long-chain 3-oxo-fatty acyl-CoA + CoA (RHEA:78899)

Enzymes curated in Swiss-Prot (5 proteins, 3 organisms):
- Homo sapiens (Human): ACAA1, 3-ketoacyl-CoA thiolase, peroxisomal (P09110; physiological direction left-to-right; curator inference; PMID:2882519)
- Mus musculus (Mouse): Acaa1b, 3-ketoacyl-CoA thiolase B, peroxisomal (Q8VCH0; physiological direction left-to-right; by similarity); Acaa1a, 3-ketoacyl-CoA thiolase A, peroxisomal (Q921H8; physiological direction left-to-right; by similarity)
- Rattus norvegicus (Rat): Acaa1b, 3-ketoacyl-CoA thiolase B, peroxisomal (P07871; physiological direction left-to-right; by similarity); Acaa1a, 3-ketoacyl-CoA thiolase A, peroxisomal (P21775; physiological direction left-to-right; by similarity)

Literature: PMID:35951481
